Type: protein
Organism: Homo sapiens

Curated causal relations that act on it:
1. TAK-875 (chemical) up-regulates [this protein] by chemical activation.
  Evidence (Other; Homo sapiens; Selleck)
2. hexadecanoic acid (small molecule) up-regulates the activity of [this protein] by chemical activation.
  Evidence (PMID 31160049; Homo sapiens; Ligand-GPCR dataset): Here we systematically quantified ligand-induced interactions between 148 GPCRs and all 11 unique G alpha subunit C-termini. For each receptor, we probed chimeric G alpha subunit activation via a transforming growth factor-alpha (TGF alpha) shedding response in HEK293 cells lacking endogenous Gq/11- and G12/13- signaling.   We defined positive coupling if any member of the subfamily scored LogRAi ≥ -1 and negative coupling if all of the members scored LogRAi < -1 (Figure 3A-B). ROC analysis gives AUC = 0.78 (Figure S4A) when considering high-confidence known coupling data and suggested a threshold of LogRAi ≥ -1.0 for defining true couplings.   The score associated to this interaction has a LogRAi ≥ -1.0.

Regulated entity: FFAR1
Identifier: O14842
Protein name: Free fatty acid receptor 1